Curated chemical-gene interactions, Comparative Toxicogenomics Database
Organism: Homo sapiens

Effects on cell and tissue processes:
- the compound results in decreased regulation of blood pressure, in Cardiovascular System (PMID 8507449)
- the compound results in increased vasodilation, in Cardiovascular System (PMID 8507449)

Compound: Canrenoic Acid (MeSH D002191)
